Lipoyltransferase 1 (MGC85507 protein, lipt1, UniProt Q66KR7)

Organism: not recorded

Reactions catalysed:
Lipoyl-AMP + a [lipoyl-carrier protein]-L-lysine => Protein N6-(lipoyl)lysine + Adenosine monophosphate